RHEA:72339: methoxylated aromatic compound--corrinoid protein Co-methyltransferase

Enzyme classification: EC 2.1.1.382, methoxylated aromatic compound--corrinoid protein Co-methyltransferase
Equation: guaiacol + Co(I)-[methoxylated-aromatic-compound-specific corrinoid protein] + H(+) = methyl-Co(III)-[methoxylated-aromatic-compound-specific corrinoid protein] + catechol
Left side:
- guaiacol: CHEBI:28591; formula C7H8O2, charge 0; SMILES COc1ccccc1O
- Co(I)-[methoxylated-aromatic-compound-specific corrinoid protein]: GENERIC:18101; reactive part Co(+) (CHEBI:85033)
- H(+) [hydron]: CHEBI:15378; formula H, charge 1; SMILES [H+]
Right side:
- methyl-Co(III)-[methoxylated-aromatic-compound-specific corrinoid protein]: GENERIC:18102; reactive part methyl-Co(III) (CHEBI:85035)
- catechol: CHEBI:18135; formula C6H6O2, charge 0; SMILES Oc1ccccc1O
Reaction SMILES (left to right): COC1=CC=CC=C1O.[Co+].[H+]>>C[Co+2].OC1=C(O)C=CC=C1
Status: approved, chemically balanced.
Cross-references: MetaCyc RXN-22567
Specific form of: a methoxylated aromatic compound + Co(I)-[methoxylated-aromatic-compound-specific corrinoid protein] + H(+) = a phenol + methyl-Co(III)-[methoxylated-aromatic-compound-specific corrinoid protein] (RHEA:72283)

Literature: PMID:33913565, PMID:11409548, PMID:9654069
